Reaction: L-asparagine (MNXM1107821) + glycine (MNXM29) + L-tyrosine (MNXM76) = Asparaginyl-Tyrosyl-Glycine (MNXM744643) + 2 H2O (WATER)
Mass and charge balanced.
Compounds:
- L-asparagine (MNXM1107821; chebi:58048), C4H8N2O3, charge 0, SMILES NC(=O)C[C@H]([NH3+])C(=O)[O-]
- glycine (MNXM29; chebi:57305), C2H5NO2, charge 0, SMILES [NH3+]CC(=O)[O-]
- L-tyrosine (MNXM76; chebi:58315), C9H11NO3, charge 0, SMILES [NH3+][C@@H](CC1=CC=C(O)C=C1)C(=O)[O-]
- Asparaginyl-Tyrosyl-Glycine (MNXM744643; biggM:asntyrgly), C15H20N4O6, charge 0, SMILES NC(=O)C[C@@H](N)C(=O)N[C@@H](CC1=CC=C(O)C=C1)C(=O)NCC(=O)O
- H2O (WATER; mnx:WATER), H2O, charge 0, SMILES [H]O[H]

The same reaction in each source database:
- BiGG: L-Asparagine + Glycine + L-Tyrosine = 2 H2O H2O + Asparaginyl-Tyrosyl-Glycine
- VMH: 2 Water + Asparaginyl-Tyrosyl-Glycine => L-asparagine + Glycine + L-tyrosine

Names: Metabolism (Formation/Degradation) of AsntyrGly

Source identifiers: BiGG ASNTYRGLYr, VMH ASNTYRGLYr
MetaNetX MNXR154776
